# hsa-miR-31-5p

Organism: Mus musculus
Source: miRTarBase
Content: experimentally tested microRNA to target interactions; genes are those of the organism named

Repressed targets with strong evidence (1):
- Lats2 (large tumor suppressor 2): Other, luciferasereporterassay, westernblotting, qrt-pcr, microarray; PMID 20237410, 31623173
